Gluconeogenesis in Zymomonas mobilis subsp. mobilis (strain ATCC 31821 / ZM4 / CP4)

Class: Carbohydrate biosynthesis

Member: Glucose-6-phosphate isomerase, gene pgi (ZMO1212), UniProt P28718, EC 5.3.1.9
  alpha-D-glucose 6-phosphate = beta-D-fructose 6-phosphate [RHEA:11816]
  Location: Cytoplasm
  Evidence for the pathway: by sequence model
